A human disease entry

This disease is Immunoglobulin G4-related disease.
KEGG disease H01761
Also called: Immunoglobulin G4-positive multi-organ lymphoproliferative syndrome
Category: Immune system disease

Immunoglobulin G4-related disease is a distinct clinical entity characterised by hyper-IgG4 gammaglobulinemia and IgG4 positive plasma cell infiltration in the tissue. Other characteristic features of this syndrome include mass-forming lesion with fibrosis and prompt and good response to corticosteroids. This disease includes Mikulicz's disease (MD), autoimmune pancreatitis, sclerosing cholangitis, Kuttner's tumour, inflammatory pseudotumor of the lung, liver, and breast, retroperitoneal and mediastinal fibrosis, interstitial nephritis, autoimmune hypophysitis, and many other inflammatory conditions in multiple organs. Glucocorticoids are the mainstay of treatment; recently, rituximab, a select B-cell depleting agent, has been shown to provide an excellent clinical response in select patients.

[Classification]
  Human diseases in ICD-11 classification > 04 Diseases of the immune system > Nonorgan specific systemic autoimmune disorders > 4A43  Overlap or undifferentiated nonorgan specific systemic autoimmune disease

[Cross-references]
  ICD-11: 4A43.0

[References]
  Takahashi H et al. The birthday of a new syndrome: IgG4-related diseases constitute a clinical entity. Autoimmun Rev 9:591-4 (2010) doi:10.1016/j.autrev.2010.05.003
  Masaki Y et al. Proposal for a new clinical entity, IgG4-positive multiorgan lymphoproliferative syndrome: analysis of 64 cases of IgG4-related disorders. Ann Rheum Dis 68:1310-5 (2009) doi:10.1136/ard.2008.089169
  Katabathina VS et al. Immunoglobulin G4-Related Disease: Recent Advances in Pathogenesis and Imaging Findings. Radiol Clin North Am 54:535-51 (2016) doi:10.1016/j.rcl.2015.12.010
